Organism: Escherichia coli K-12 MG1655
Source: RegulonDB 14.5
Regulator type: transcription factor
Targets: 6 genes (5 activated, 1 repressed, 0 both)
Site symmetry: inverted-repeat
Sequences: binding site in capitals, flanks in lower case

Regulated transcription units and genes:
- mcbA (promoter mcbAp5, sigma70): mcbA, DUF1471 domain-containing protein McbA
    repressor; strong evidence (binding of purified proteins; gene expression analysis). PMID 18309357
- yciGFE (promoter yciGp, sigma38): yciG, stress-induced bacterial acidophilic repeat motifs-containing protein YciG; yciF, DUF892 domain-containing protein YciF; yciE, DUF892 domain-containing protein YciE
    activator, site tcctcaggtaATTGTTAATATATCCAGAATGTtcctcaaaat at -88.5 from the transcription start; strong evidence (binding of purified proteins; gene expression analysis). PMID 20713450, 25376905
    activator, site atccagaatgTTCCTCAAAATATATTTTCCCTctatcttctc at -67.5 from the transcription start; strong evidence (binding of purified proteins; gene expression analysis). PMID 20713450, 25376905
- rsd (promoter rsdp2, sigma70): rsd, regulator of sigma D
    activator; strong evidence (high-throughput genomic selex-chip evidence; binding of purified proteins; gene expression analysis). PMID 30225374
- rmf (promoter rmfp): rmf, ribosome modulation factor
    activator; strong evidence (high-throughput genomic selex-chip evidence; binding of purified proteins; gene expression analysis). PMID 30225374

Regulon: McbR regulon
McbR is a member of the FadR C-terminal domain (FCD) family of the GntR superfamily of transcriptional regulators . It is probable that McbR binds to DNA as a dimer . Residues of McbR that could interact with DNA-binding sites are Lys38 with the α2-helix and Thr49 with the α3-helix. In addition, Arg34 and Arg52 are also important for the DNA-binding site . McbR (YncC) regulates biofilm formation and mucoidity by repressing expression of mcbA (ybiM) . McbA belongs to the YhcN family of periplasmic proteins and is induced by the quorum-sensing signal autoinducer 2 (AI-2) . McbR is negatively autoregulated and, in addition, repressed by YgiV .
Encoded by: mcbR
Also called: YncC; McbR
Active forms: McbR
